Ravuconazole (prop.INN)
KEGG drug D02556

Properties
* Formula: C22H17F2N5OS
* Exact mass: 437.1122
* Mol weight: 437.47

Efficacy
* Antifungal, Ergosterol biosynthesis inhibitor

Targets
* sterol 14alpha-demethylase

Pathways of the targets
* Steroid biosynthesis (ko00100)

Interactions
* CYP inhibition: CYP3A

Class
* Antifungal
* DG01523  Triazole antifungal
* Metabolizing enzyme inhibitor
* DG02852  CYP3A/CYP3A4 inhibitor

Classification
* Drug groups > Antifungal > DG01523  Triazole antifungal > DG02844  Ravuconazole
* Drug groups > Metabolizing enzyme inhibitor > DG02852  CYP3A/CYP3A4 inhibitor > DG02844  Ravuconazole
* Antimicrobials > Antifungals > Ergosterol biosynthesis inhibitor > Triazole
* Drug metabolizing enzymes and transporters [br08309.html] > Drug metabolizing enzymes

Comment
* Triazole derivative
* Chemical structure group: DG02844
* Product (DG02844): D10762<JP>

Cross-references
* CAS: 182760-06-1
* PubChem: 17396727
* LigandBox: D02556
